MNXR157583: Galactolipid galactosyltransferase(20:5(5Z,8Z,11Z,14Z,17Z)/16:2(9Z,12Z))

Reaction: Digalactosyl-diacylglycerol(20:5(5Z,8Z,11Z,14Z,17Z)/16:2(9Z,12Z)) (MNXM1092846) + 1,2-Diacyl-sn-glycerol (dihexadec-9-enoyl, n-C16:1) (MNXM3774) = 1,2-Diacyl-3-O-galactosyl-sn-glycerol(20:5(5Z,8Z,11Z,14Z,17Z)/16:2(9Z,12Z)) (MNXM1093379) + 1,2-Diacyl-3-beta-D-galactosyl-sn-glycerol (n-C16 1) (MNXM146469)
Not balanced or not checked.

The same reaction in each source database:
- BiGG GGGT_EPA_HDDE_4_h (Galactolipid galactosyltransferase(20:5(5Z,8Z,11Z,14Z,17Z)/16:2(9Z,12Z))): 1,2-Diacyl-sn-glycerol (dihexadec-9-enoyl, n-C16:1) + Digalactosyl-diacylglycerol(20:5(5Z,8Z,11Z,14Z,17Z)/16:2(9Z,12Z)) = 1,2-Diacyl-3-beta-D-galactosyl-sn-glycerol (n-C16 1) + 1,2-Diacyl-3-O-galactosyl-sn-glycerol(20:5(5Z,8Z,11Z,14Z,17Z)/16:2(9Z,12Z))
